alphaxalone
Caenorhabditis elegans, Comparative Toxicogenomics Database, MeSH C006477

Interactions in context:
- alphaxalone results in decreased activity of [UNC-49 protein alternative form binds to UNC-49 protein alternative form] (PMID 12642390)
